# Rilpivirine hydrochloride, tenofovir disoproxil fumarate and emtricitabine
KEGG drug D10571
Also called: Complera (TN); Eviplera (TN)

## Properties
Component: Rilpivirine hydrochloride, Tenofovir disoproxil fumarate, Emtricitabine

## Efficacy
Antiviral

## Diseases
HIV-1 infection

## Targets
HIV-1 reverse transcriptase

## Pathways of the targets
Viral genome structure (ko03230)
Viral replication (ko03240)
Viral life cycle - HIV-1 (ko03250)

## Metabolism
Enzyme: CYP3A

## Class
Antiviral
DG03107  Anti-HIV agent
Metabolizing enzyme substrate
DG01633  CYP3A/CYP3A4 substrate

## Classification
Anatomical Therapeutic Chemical (ATC) classification > J ANTIINFECTIVES FOR SYSTEMIC USE > J05 ANTIVIRALS FOR SYSTEMIC USE > J05A DIRECT ACTING ANTIVIRALS > J05AR Antivirals for treatment of HIV infections, combinations > J05AR08 Emtricitabine, tenofovir disoproxil and rilpivirine
USP drug classification > Antivirals > Anti-HIV Combinations > Emtricitabine/ Rilpivirine/ Tenofovir Disoproxil Fumarate
Drug groups > Antiviral > DG03107  Anti-HIV agent
Drug groups > Metabolizing enzyme substrate > DG01633  CYP3A/CYP3A4 substrate
Antimicrobials > Antivirals > Genome replication inhibitor > HIV reverse transcriptase inhibitor
New drug approvals in Europe [br08329.html] > European public assessment reports (EPAR) authorised medicine
Drug metabolizing enzymes and transporters [br08309.html] > Drug metabolizing enzymes

## Comment
Rilpivirine is primarily metabolized by CYP3A.
ATC code: J05AR08
Product: D10571<US>

## Cross-references
PubChem: 254741533
